Reaction: dolichyl phosphate + an oligosaccharide-(1->4)-N-acetyl-beta-D-glucosamine-(1->4)-N-acetyl-alpha-D-glucosamine 1-phosphate = Oligosaccharide-PP-Dol + H2O
Not balanced or not checked.
Compounds:
- dolichyl phosphate (MNXM1107957; chebi:16214), C25H45O4P, charge 0, SMILES CC(C)=CCC/C(C)=C/CC/C(C)=C/CC/C(C)=C\CCC(C)CCOP(=O)(O)O
- an oligosaccharide-(1->4)-N-acetyl-beta-D-glucosamine-(1->4)-N-acetyl-alpha-D-glucosamine 1-phosphate (MNXM730680; chebi:132525), C16H26N2O14P*, charge -2, SMILES [*]O[C@H]1[C@H](O)[C@@H](NC(C)=O)[C@H](O[C@H]2[C@H](O)[C@@H](NC(C)=O)[C@@H](OP(=O)([O-])[O-])O[C@@H]2CO)O[C@@H]1CO
- Oligosaccharide-PP-Dol (MNXM738535; seedM:cpd12494)
- H2O (WATER; mnx:WATER), H2O, charge 0, SMILES [H]O[H]

The same reaction in each source database:
- ModelSEED: H2O + Oligosaccharide-PP-Dol = H+ + Dolichyl phosphate + Oligosaccharide phosphate

Names: Oligosaccharide-diphosphodolichol phosphodolichohydrolase; R04272; oligosaccharide-diphosphodolichol diphosphatase
EC numbers: 3.6.1.44 (oligosaccharide-diphosphodolichol diphosphatase)
Source identifiers: ModelSEED rxn06632
MetaNetX MNXR148627
